Enzyme: succinyldiaminopimelate transaminase
EC 2.6.1.17
Class: Transferases > Transferring nitrogenous groups > Transaminases
Systematic name: N-succinyl-L-2,6-diaminoheptanedioate:2-oxoglutarate aminotransferase
Also called: succinyldiaminopimelate aminotransferase; N-succinyl-L-diaminopimelic glutamic transaminase

Reaction:
- N-succinyl-L-2,6-diaminoheptanedioate + 2-oxoglutarate = N-succinyl-L-2-amino-6-oxoheptanedioate + L-glutamate

Reactions in KEGG:
- N-Succinyl-LL-2,6-diaminoheptanedioate + 2-Oxoglutarate <=> N-Succinyl-2-L-amino-6-oxoheptanedioate + L-Glutamate (R04475)

Substrates:
- N-succinyl-L-2,6-diaminoheptanedioate; 2-oxoglutarate

Products:
- N-succinyl-L-2-amino-6-oxoheptanedioate; L-glutamate

Pathways:
- Lysine biosynthesis (map00300)
- Metabolic pathways (map01100)
- Microbial metabolism in diverse environments (map01120)

Comment:
- A pyridoxal-phosphate protein.

Orthologs:
- N-succinyldiaminopimelate aminotransferase (dapC, K14267)
- acetylornithine/N-succinyldiaminopimelate aminotransferase (argD, K00821): E. coli argD

History:
- EC 2.6.1.17 created 1965

References:
- PETERKOFSKY B and GILVARG C. N-Succinyl-L-diaminopimelic-glutamic transaminase. J Biol Chem 236:1432-8 (1961) PMID:13734750
